Caption: a) Role of RT within the LADME Profile [58]. After drug administration, the active compound can undergo a series of processes, including release from its pharmaceutical formulation, absorption into the bloodstream, and conversion into its pharmacologically active form. Once in circulation, the free drug fraction can be subject to plasma protein binding, tissue distribution, metabolism, and excretion. A portion of the active drug reaches its target site, where it binds—in this case, a G protein-coupled receptor—initiating the pharmacological effect b) Key mechanisms underlying sustained signaling and prolonged pharmacological response, as evidenced by in vivo studies in which rapid ligand washout following receptor saturation revealed persistent target engagement and downstream signaling. These include RT, where extended target engagement leads to prolonged pathway activation; rebinding, observed in ligands with rapid binding kinetics; and signal propagation through internalized receptors, allowing intracellular signaling to persist beyond initial receptor-ligand interaction; the figure was prepared based on [49]
Paper: Residence time in drug discovery: current insights and future perspectives. Szymon K. Kordylewski, et al. Pharmacol Rep. 2025 Jun 9;77(4). PMC12241192, F2
Pathway figure: a) Role of RT within the LADME Profile [58]
